enoyl-[acyl-carrier-protein] reductase (NADPH, Si-specific) (Enoyl-[acyl-carrier-protein] reductase [NADH], fabI, UniProt P0AEK4)

Organism: Escherichia coli K-12
EC: 1.3.1.9

Function:
Involved in enoyl-[acyl-carrier-protein] reductase (NADH) activity. Acyl-[acyl-carrier-protein] + NAD(+) = trans- 2,3-dehydroacyl-[acyl-carrier-protein] + NADH.

Reactions catalysed:
Glutaryl-[acp] methyl ester  + NADP <= NADPH + Hydrogen Ion + Enoylglutaryl-[acp] methyl ester 
NADPH + Hydrogen Ion + an enoylpimeloyl-[acp] methyl ester => NADP + a pimeloyl-[acp] methyl ester
 trans-2-enoyl-[acyl-carrier protein] + Hydrogen Ion + NADPH => NADP + 2,3,4-saturated fatty acyl-[acp]